A human signalling or metabolic network element (an asterisk marks a variant)

[Definition]
(MADCAM1,VCAM1,FN1,OPN) -> ITGA4+ITGB7 -> (Adaptor,FAK,Src)

[Steps]
1. (MADCAM1,VCAM1,FN1,OPN) (MADCAM1, VCAM1, FN1, SPP1) activates ITGA4+ITGB7.
2. ITGA4+ITGB7 activates (Adaptor,FAK,Src) ((((FLNA, FLNB), (TLN1, TLN2), (ACTN4, ACTN1), PXN, VCL, (FERMT1, FERMT2, FERMT3), (PARVA, PARVB, PARVG), (LIMS1, LIMS2)), PTK2, SRC)).

[Genes]
- MADCAM1; mucosal vascular addressin cell adhesion molecule 1 (GeneID 8174)
- VCAM1; vascular cell adhesion molecule 1 (GeneID 7412)
- FN1; fibronectin 1 (GeneID 2335)
- SPP1; secreted phosphoprotein 1 (GeneID 6696)
- ITGA4; integrin subunit alpha 4 (GeneID 3676)
- ITGB7; integrin subunit beta 7 (GeneID 3695)
- FLNA; filamin A (GeneID 2316)
- FLNB; filamin B (GeneID 2317)
- TLN1; talin 1 (GeneID 7094)
- TLN2; talin 2 (GeneID 83660)
- ACTN4; actinin alpha 4 (GeneID 81)
- ACTN1; actinin alpha 1 (GeneID 87)
- PXN; paxillin (GeneID 5829)
- VCL; vinculin (GeneID 7414)
- FERMT1; FERM domain containing kindlin 1 (GeneID 55612)
- FERMT2; FERM domain containing kindlin 2 (GeneID 10979)
- FERMT3; FERM domain containing kindlin 3 (GeneID 83706)
- PARVA; parvin alpha (GeneID 55742)
- PARVB; parvin beta (GeneID 29780)
- PARVG; parvin gamma (GeneID 64098)
- LIMS1; LIM zinc finger domain containing 1 (GeneID 3987)
- LIMS2; LIM zinc finger domain containing 2 (GeneID 55679)
- PTK2; protein tyrosine kinase 2 (GeneID 5747)
- SRC; SRC proto-oncogene, non-receptor tyrosine kinase (GeneID 6714)

This network is Integrin alpha4beta7 signaling.
KEGG network element N01973, Homo sapiens
Type: Reference

[Network maps]
- Integrin signaling (nt06548)

[Pathways]
- Integrin signaling (hsa04518)

[References]
- Goodman SL and Picard M. Integrins as therapeutic targets. Trends Pharmacol Sci 33:405-12 (2012) doi:10.1016/j.tips.2012.04.002
- Takada Y et al. The integrins. Genome Biol 8:215 (2007) doi:10.1186/gb-2007-8-5-215
- Pang X et al. Targeting integrin pathways: mechanisms and advances in therapy. Signal Transduct Target Ther 8:1 (2023) doi:10.1038/s41392-022-01259-6
